Kinetic measurements of one enzymatic reaction
Mesocricetus auratus: 3alpha(17beta)-hydroxysteroid dehydrogenase (NAD+) (EC 1.1.1.239). Source: Demonstration of 3 alpha(17 beta)-hydroxysteroid dehydrogenase distinct from 3 alpha-hydroxysteroid dehydrogenase in hamster liver (PMID 2317205).
  forward direction; tissue liver; rate law Michaelis-Menten; pH 7.5, 25 °C; concentration(NAD+) 0.002 M, concentration(5beta-Androstane-3alpha,17beta-diol) 1e-06 to 9.6e-06 M, kcat/Km(5beta-Androstane-3alpha,17beta-diol) 1.767e+05 M^-1 s^-1, kcat 0.85 s^-1, Km(5beta-Androstane-3alpha,17beta-diol) 4.8e-06 M
  forward direction; tissue liver; rate law Michaelis-Menten; pH 7.5, 25 °C; Km(NAD+) 0.00027 M
  reverse direction; tissue liver; rate law Michaelis-Menten; pH 7.5, 25 °C; Km(NADH) 2e-05 M
  reverse direction; tissue liver; rate law Michaelis-Menten; pH 7.5, 25 °C; concentration(3alpha-Hydroxy-5beta-androstan-17-one) 1e-05 M, kcat 0.006667 s^-1, concentration(NADH) 0.0002 M
Rattus norvegicus: 3(or 17)beta-hydroxysteroid dehydrogenase (EC 1.1.1.51), Akr1c12 (Q2MHD9). Source: Molecular cloning of a novel type of rat cytoplasmic 17beta-hydroxysteroid dehydrogenase distinct from the type 5 isozyme (PMID 16788056).
  forward direction; tissue liver; rate law Michaelis-Menten; recombinant; pH 7.4, 25 °C; concentration(NAD+) 0.001 M, kcat 0.4667 s^-1, Km(5beta-Androstane-3alpha,17beta-diol) 3.5e-06 M, kcat/Km(5beta-Androstane-3alpha,17beta-diol) 1.35e+05 M^-1 s^-1
  reverse direction; tissue liver; rate law Michaelis-Menten; recombinant; pH 7.4, 25 °C; kcat 0.11 s^-1, kcat/Km(3alpha-Hydroxy-5beta-androstan-17-one) 2667 M^-1 s^-1, Km(3alpha-Hydroxy-5beta-androstan-17-one) 4.2e-05 M, concentration(NADH) 0.0001 M

Reaction: NAD+ + 5beta-Androstane-3alpha,17beta-diol <-> NADH + H+ + 3alpha-Hydroxy-5beta-androstan-17-one (SABIO-RK)